# NtcB regulon

Organism: Trichodesmium erythraeum IMS101
Source: RegPrecise 3
Regulator type: Transcription factor
Regulation mode: activator (repressor)
Size: 6 genes in 3 operons
Method: comparative genomics reconstruction; positions are relative to the first gene's start codon

Regulated operons:
- nirA-nrtP-narB. Site: ATGTAATAAATGCAT at -250 (score 4.7). Genes: nirA (Tery_1068): ferredoxin--nitrite reductase; nrtP (Tery_1069): nitrate/nitrite transporter; narB (Tery_1070): nitrate reductase.
- ntcB. Site: ATGAAATATTTATAT at -87 (score 4.1). Genes: ntcB (Tery_4333): nitrogen assimilation transcriptional activator NtcB.
- psbL-psbJ. Site: ATGCAGTTTATTCAA at -33 (score 4.2). Genes: psbL (Tery_3506): photosystem II protein L; psbJ (Tery_3507): photosystem II protein J.

Biological process: Nitrogen assimilation
Effector: Nitrite
Regulator family: LysR
Regulator locus tag: Tery_4333
Regulog: NtcB - Cyanobacteria
